MSI1 regulon
Saccharomyces cerevisiae S288c, YEASTRACT+

Systematic name: YBR195C
Product: Msi1p
Targets: 239 genes: 0 with DNA binding evidence, 239 with expression evidence, 0 with both
Sign: positive means that the factor raises the gene's expression

Microarray analysis - WT vs TF Deletion (indirect evidence; Reimand 2010, PMID 20385592). Strain BY4741; S288C; R1158. Condition: Standard YPD conditions Dataset ewxtracted from The Longhorn Array Database (LAD). Transcription factor gene deletion. Genes negatively regulated (146):
PAU8, YBR116C, COS2, KTA1, ATG22, LSB5, FUS1, PAU3, SNA4, KIN28, STP4, FIN1, YDR239C, BUD26, YDR269C, PAU10, GDA1, RIP1, KRE29, RPH1, YER188W, COS4, FMP32, YFL040W, PAU5,
YFL012W, GSY1, SAP155, COS12, ZRT1, VPS73, NPY1, MST27, YGL039W, AGA2, UGA1, SCM4, ART5, NOP7, VMA21, FHN1, CAF130, TPO2, YGR139W, YGR164W, RIE1, PAU12, COS8, SAM35, PAU14,
CST6, NRE1, YIR042C, YIR043C, PAU1, INO1, YJL017W, BNA1, CBF1, MNN14, BNA2, YJR146W, THI11, FRE2, YKL162C, MSN4, SFK1, PAU23, XYL2, YLR112W, TOP3, YLR297W, ECM38, GAS2, YLR460C,
PAU4, YML131W, TAF8, HUG1, CYB2, CAT2, YML003W, YMR007W, PLB1, RCH1, IOC4, YMR122C, GAT2, LDO45, ALD2, YMR181C, SPG5, YMR254C, COS1, THI12, PRM1, YNL134C, POR1, EFM6, YNR014W,
AGA1, BIO3, YNR071C, PAU6, YOL166C, YOL162W, GAS4, NDJ1, IZH4, IZH2, NRT1, THI72, DSC3, MCP1, OSW1, GPN2, YOR292C, YOR379C, YOR389W, HST2, PRE2, YAR053W, BNA4, PRX1, QDR3,
PRY3, LOH1, YDR034C-C, YDR210W-A, YDR316W-A, YER159C-A, YGR109W-A, YIL080W, YLR410W-A, YNL054W-A, YOR142W-B, YOR192C-A, YOR343W-A, YBL101W-A, YCL020W, YDR261W-A, YFL002W-B, YGR161W-A, YGR161W-B, YFL013W-A, YIL082W

Microarray analysis - WT vs TF Deletion (indirect evidence; Reimand 2010, PMID 20385592). Strain BY4741; S288C; R1158. Condition: Standard YPD conditions Dataset ewxtracted from The Longhorn Array Database (LAD). Transcription factor gene deletion. Genes positively regulated (93):
YBR089W, MSI1, HIS7, TSC10, LHP1, ADK1, YDR248C, RRP45, MRP1, PAL1, SIP1, SMB1, MET6, DSE1, RTR1, SPT15, RAD3, TMT1, BMH1, YER186C, QCR6, RSC8, AFT1, YGR011W, CLC1,
CIR1, ZPR1, YGR228W, RTT102, STE20, ARD1, INM1, YCK1, UBP7, ATP12, SFH5, MTC1, MOG1, IME1, BAT2, GPM1, YKL076C, PRY2, RPC37, SIS2, MTD1, HIF1, TIS11, TOS4, NEJ1,
SFH1, ILV5, ERO1, BUL2, YML6, MIX17, CLU1, MOT3, TIF34, DDR48, YMR173W-A, MRPS18, YNL303W, TOS6, PCL1, MRPL17, BNI5, MET4, MIC27, MSG5, CSI2, WHI2, CDC21, GET4, MRM1,
SAM4, CIN2, RPL7B, MRPL40, SVS1, PEX25, RPS9A, YPL080C, TIM50, SWI1, GLN1, YAL004W, KIN3, MAP2, KIP1, PIN4, MRPL8, LYS21
